MNXR175242: Glu-tRNAGln:L-glutamine amido-ligase (ADP-forming)

Reaction: an L-glutaminyl-[tRNAGln] (MNXM10916) + ADP (MNXM40333) + L-glutamate (MNXM741173) + phosphate (MNXM9) = L-glutamine (MNXM37) + ATP (MNXM3) + L-glutamyl-tRNAGln (MNXM731041)
Not balanced or not checked.
Compounds:
- an L-glutaminyl-[tRNAGln] (MNXM10916; metacycM:Charged-GLN-tRNAs), C33H43N13O23P3*, charge -2, SMILES [*]OP(=O)([O-])OC[C@H]1O[C@@H](N2C=CC(N)=NC2=O)[C@H](O)[C@@H]1OP(=O)([O-])OC[C@H]1O[C@@H](N2C=CC(N)=NC2=O)[C@H](O)[C@@H]1OP(=O)([O-])OC[C@H]1O[C@@H](N2C=NC3=C(N)N=CN=C32)[C@H](OC(=O)[C@@H]([NH3+])CCC(N)=O)[C@@H]1O
- ADP (MNXM40333; chebi:456216), C10H12N5O10P2, charge -3, SMILES NC1=NC=NC2=C1N=CN2[C@@H]1O[C@H](COP(=O)([O-])OP(=O)([O-])[O-])[C@@H](O)[C@H]1O
- L-glutamate (MNXM741173; chebi:29985), C5H8NO4, charge -1, SMILES [NH3+][C@@H](CCC(=O)[O-])C(=O)[O-]
- phosphate (MNXM9; chebi:43474), HO4P, charge -2, SMILES [H]OP(=O)([O-])[O-]
- L-glutamine (MNXM37; chebi:58359), C5H10N2O3, charge 0, SMILES NC(=O)CC[C@H]([NH3+])C(=O)[O-]
- ATP (MNXM3; chebi:30616), C10H12N5O13P3, charge -4, SMILES NC1=NC=NC2=C1N=CN2[C@@H]1O[C@H](COP(=O)([O-])OP(=O)([O-])OP(=O)([O-])[O-])[C@@H](O)[C@H]1O
- L-glutamyl-tRNAGln (MNXM731041; seedM:cpd27376), C33H41N12O24P3*, charge -3, SMILES [*]OP(=O)([O-])OC[C@H]1O[C@@H](N2C=CC(N)=NC2=O)[C@H](O)[C@@H]1OP(=O)([O-])OC[C@H]1O[C@@H](N2C=CC(N)=NC2=O)[C@H](O)[C@@H]1OP(=O)([O-])OC[C@H]1O[C@@H](N2C=NC3=C(N)N=CN=C32)[C@H](OC(=O)[C@@H]([NH3+])CCC(=O)[O-])[C@@H]1O
EC numbers: 6.3.5.7 (glutaminyl-tRNA synthase (glutamine-hydrolyzing))

The same reaction in each source database:
- ModelSEED rxn19014 (Glu-tRNAGln:L-glutamine amido-ligase (ADP-forming); 6.3.5.7-RXN.c; Glu-AdT; Glu-tRNAGln amidotransferase; glutaminyl-tRNA synthase (glutamine-hydrolysing); glutamyl-tRNAGln amidotransferase; glutamyl-tRNAGln:L-glutamine amido-ligase (ADP-forming)): ATP + L-Glutamine + L-glutamyl-tRNAGln = ADP + Phosphate + L-Glutamate + Charged-GLN-tRNAs
- ModelSEED rxn38001 (6.3.5.7-RXN.d; Glu-AdT; Glu-tRNAGln amidotransferase; Glu-tRNAGln:L-glutamine amido-ligase (ADP-forming); glutaminyl-tRNA synthase (glutamine-hydrolysing); glutamyl-tRNAGln amidotransferase; glutamyl-tRNAGln:L-glutamine amido-ligase (ADP-forming)): ATP + L-Glutamine + L-glutamyl-tRNAGln = ADP + Phosphate + L-Glutamate + Charged-GLN-tRNAs
